Organism: Bacillus cereus (strain ATCC 10987 / NRS 248)

Sub-pathway: L-glutamate 5-semialdehyde from L-glutamate
Step 1 of 2: Glutamate 5-kinase, gene proB (BCE_3029), UniProt Q735X2, EC 2.7.2.11
  L-glutamate + ATP = L-glutamyl 5-phosphate + ADP [RHEA:14877]
  Location: Cytoplasm
  Function: Catalyzes the transfer of a phosphate group to glutamate to form L-glutamate 5-phosphate.
  Evidence for the pathway: by sequence model
Step 2 of 2: Gamma-glutamyl phosphate reductase, gene proA (BCE_3028), UniProt Q735X3, EC 1.2.1.41
  L-glutamate 5-semialdehyde + phosphate + NADP(+) = L-glutamyl 5-phosphate + NADPH + H(+) [RHEA:19541]
  Location: Cytoplasm
  Function: Catalyzes the NADPH-dependent reduction of L-glutamate 5-phosphate into L-glutamate 5-semialdehyde and phosphate. The product spontaneously undergoes cyclization to form 1-pyrroline-5-carboxylate.
  Evidence for the pathway: by sequence model

Pathway: L-proline biosynthesis (amino-acid biosynthesis) in Bacillus cereus (strain ATCC 10987 / NRS 248).
